Possible Homo sapiens genes, matched automatically to the figure's text: MAVS, IRF3, IRF7

Caption: Proposed model of IVT gRNA recognition pathways in mammalian cells. IVT gRNAs carry a 5’-triphosphate, and when complexed with Cas9 protein and transfected into cells, cytosolic RNPs are recognized by RIG-I, triggering a cascade of activation events through the MAVS. This results in phosphorylation of IRF3/7 and their shuttling into the nucleus to activate expression of type I interferons (IFNα/β). This triggers the expression of ISGs. This innate immune response changes the transcriptome of the cell and can cause cell stress and/or death, which in turn might affect the editing outcomes. Cas9, CRISPR-associated 9; gRNA, guide RNA; IFNα/β, interferon alpha/beta; IRF3/7, interferon regulatory factor 3/7; ISG, interferon-stimulated gene; IVT, in vitro–transcribed; MAVS, mitochondrial antiviral signaling protein; RIG-I, retinoic acid–inducible gene I; RNP, ribonucleoprotein.
Paper: In vitro–transcribed guide RNAs trigger an innate immune response via the RIG-I pathway. Beeke Wienert, et al. PLoS Biol. 2018 Jul;16(7):e2005840. PMC6049001, F4
Pathway figure: In vitro–transcribed guide RNAs trigger an innate immune response via the RIG-I pathway
